a cis-delta9-C28:1-[acp] (cpd28468) in ModelSEED biochemistry

formula C42H78N3O9PR2S, charge 0; SMILES *[NH2+][C@@H](COP(=O)([O-])OCC(C)(C)[C@@H](O)C(=O)NCCC(=O)NCCSC(=O)CCCCCCC/C=C\CCCCCCCCCCCCCCCCCC)C(*)=O

Synonyms: cis-delta9-montanoyl-ACPs

MetaCyc cis-delta9-montanoyl-ACPs

Formed in:
- NADH + H+ + a trans-delta2-cis-delta9-C28:2-[acp] <=> NAD + a cis-delta9-C28:1-[acp] (rxn26606, EC 1.3.1.10)
Consumed in:
- Malonyl-acyl-carrierprotein- + a cis-delta9-C28:1-[acp] <=> CO2 + Holo-ACP-Synthases + a cis-delta11-3-oxo-C30:1-[acp] (rxn26559, EC 2.3.1.41)
- Malonyl-acyl-carrierprotein- + a cis-delta9-C28:1-[acp] <=> CO2 + ACP + a cis-delta11-3-oxo-C30:1-[acp] (rxn47559)